# Gabra3+Gabrb3+Gabrq
Organism: Mus musculus

Ligands in cell-cell communication lists:
1. Slc32a1+Gad1: listed by CellChatDB v2; GABA-A signalling; non-protein signaling; PMID 34417930, 23038269
2. Slc32a1+Gad2: listed by CellChatDB v2; GABA-A signalling; non-protein signaling; PMID 34417930, 23038269
3. Slc6a1+Gad1: listed by CellChatDB v2; GABA-A signalling; non-protein signaling; PMID 34417930, 23038269
4. Slc6a1+Gad2: listed by CellChatDB v2; GABA-A signalling; non-protein signaling; PMID 34417930, 23038269
5. Slc6a11+Gad1: listed by CellChatDB v2; GABA-A signalling; non-protein signaling; PMID 34417930, 23038269
6. Slc6a11+Gad2: listed by CellChatDB v2; GABA-A signalling; non-protein signaling; PMID 34417930, 23038269
7. Slc6a12+Gad1: listed by CellChatDB v2; GABA-A signalling; non-protein signaling; PMID 34417930, 23038269
8. Slc6a12+Gad2: listed by CellChatDB v2; GABA-A signalling; non-protein signaling; PMID 34417930, 23038269
9. Slc6a13+Gad1: listed by CellChatDB v2; GABA-A signalling; non-protein signaling; PMID 34417930, 23038269
10. Slc6a13+Gad2: listed by CellChatDB v2; GABA-A signalling; non-protein signaling; PMID 34417930, 23038269
11. Slc6a6+Gad1: listed by CellChatDB v2; GABA-A signalling; non-protein signaling; PMID 34417930, 23038269
12. Slc6a6+Gad2: listed by CellChatDB v2; GABA-A signalling; non-protein signaling; PMID 34417930, 23038269
13. Slc6a8+Gad1: listed by CellChatDB v2; GABA-A signalling; non-protein signaling; PMID 34417930, 23038269
14. Slc6a8+Gad2: listed by CellChatDB v2; GABA-A signalling; non-protein signaling; PMID 34417930, 23038269